Screening Potential Drugs for the Development of NAFLD Based on Drug Perturbation Gene Set
Screening Potential Drugs for the Development of NAFLD Based on Drug Perturbation Gene Set. Zhengzheng Gao, et al. Comput Math Methods Med. 2022;2022:7606716. PMC9034918, F6

The structure visualization of nonalcoholic fatty liver disease pathway influenced by indoximod.

Automatic matches of the figure's words to Homo sapiens gene names (unchecked): HEY, TRA, APP
